Organism: Homo sapiens

Regulation collected from pathway and interaction resources:
- CDK2 (Cyclin-dependent kinase 2) activates [this gene product] [PhosphoSite, REACH, RLIMS-P, SIGNOR, iPTMnet; PMID 25860957]
- BRPF1 (Peregrin) regulates transcription of [this gene product] [TRRUST; PMID 18794358]
- E2F4 (Transcription factor E2F4) regulates transcription of [this gene product] [HTRIdb, PAZAR, ReMap, DoRothEA confidence B; PMID 17531812]
- hsa-miR-196b-5p targets the mRNA of [this gene product] [miRTarBase; PMID 32308564]
- hsa-miR-331 targets the mRNA of [this gene product] [miRTarBase; PMID 26497554]
- Phosphorylation at Thr152 by CDK2 [PhosphoSite, REACH, RLIMS-P, SIGNOR; PMID 25860957]
- Binding partners, no direction known: APC [SPIKE; PMID 20936779]; BARD1 [HPRD, SPIKE; PMID 15383276, 16713569]; BRPF1 [HINT, HuRI; PMID 18794358, 33961781]; GCSH [HPRD, SPIKE; PMID 16169070]; HGS [HuRI, IntAct; PMID 25416956, 32296183]; JADE2 [HINT, IntAct; PMID 33961781, 25416956]; KXD1 [HPRD, HuRI, IntAct; PMID 16189514, 32296183]; MCM6 [HINT, HPRD, SPIKE; PMID 33961781, 16189514]; NAV2 [HINT, HPRD, IntAct, SPIKE; PMID 33961781, 16189514, 25416956]; PCM1 [HINT, HPRD, SPIKE; PMID 33961781, 16189514]; TADA3 [HPRD, SPIKE; PMID 15383276, 16713569]; VIM [HPRD, SPIKE; PMID 15383276, 16713569]

Intercellular roles and location: intracellular

Target: ING5
Identifier: Q8WYH8
Protein name: Inhibitor of growth protein 5